Fatty acid biosynthesis in Gloeobacter violaceus (strain ATCC 29082 / PCC 7421)

Class: Lipid metabolism

Member: Beta-ketoacyl-[acyl-carrier-protein] synthase III, gene fabH (glr3692), UniProt Q7NF35, EC 2.3.1.180
  malonyl-[ACP] + acetyl-CoA + H(+) = 3-oxobutanoyl-[ACP] + CO2 + CoA [RHEA:12080]
  Location: Cytoplasm
  Evidence for the pathway: by sequence model
